Regulon: PerR regulon
Organism: Bacteroides dorei DSM 17855
Source: RegPrecise 3
Regulator type: Transcription factor
Regulation mode: repressor
Size: 13 genes in 7 operons
Method: comparative genomics reconstruction; positions are relative to the first gene's start codon
Biological process: Peroxide stress response; Oxidative stress response
Effector: Hydrogen peroxide
Regulator family: FUR
Regulator locus tag: BACDOR_03683
Regulog: PerR - Bacteroidaceae

Regulated operons:
- perR-rbr. Site: AAAATTGTAATAGTTACAAAAAG at -30 (score 6.1). Genes: perR (BACDOR_03683): Peroxide stress regulator PerR, Fur family; rbr (BACDOR_03684): Rubrerythrin.
- BT1211-cydA-cydB. Site: TTCTTTGTAATTATTACAACTTT at -34 (score 5.9). Genes: BT1211 (BACDOR_04415): hypothetical protein; cydA (BACDOR_04414): Cytochrome d ubiquinol oxidase subunit I (EC 1.10.3.-); cydB (BACDOR_04413): Cytochrome d ubiquinol oxidase subunit II (EC 1.10.3.-).
- ftn. Site: ATATTTGCAACAGTTACAATTTA at -41 (score 5.7). Genes: ftn (BACDOR_04357): Ferritin.
- ahpC-ahpF. Site: GCAAATGTAATAATTACAATTTA at -55 (score 6). Genes: ahpC (BACDOR_04898): Alkyl hydroperoxide reductase protein C (EC 1.6.4.-); ahpF (BACDOR_04897): Alkyl hydroperoxide reductase protein F (EC 1.6.4.-).
- tpx. Site: AAATTTGTTATCATTACAGTATC at -44 (score 5.7). Genes: tpx (BACDOR_00877): Thiol peroxidase, Tpx-type (EC 1.11.1.15).
- acn-icd-gltA. Site: AAAACTGTAATAATTATAAATTG at -25 (score 5.9). Genes: acn (BACDOR_03102): Aconitate hydratase (EC 4.2.1.3); icd (BACDOR_03101): Isocitrate dehydrogenase [NADP] (EC 1.1.1.42); gltA (BACDOR_03100): Citrate synthase (si) (EC 2.3.3.1).
- rbr2. Site: ATAATTGTAATGAATACAATTTT at -93 (score 6.7). Genes: rbr2 (BACDOR_01950): Rubrerythrin.
